MNXR197087: 3beta,22alpha-dihydroxysteroid 3-dehydrogenase

Reaction: a reduced flavin (MNXM728238) + 6-deoxoteasterone (MNXM735212) + O2 (MNXM735438) = an oxidized flavin (MNXM729100) + 3-dehydro-6-deoxoteasterone (MNXM732213) + 2 H2O (WATER)
Not balanced or not checked.
Compounds:
- a reduced flavin (MNXM728238; chebi:62787), C12H11N4O2*, charge 0, SMILES [*]N1C2=CC(C)=C(C)C=C2NC2=C1NC(=O)NC2=O
- 6-deoxoteasterone (MNXM735212; chebi:20716), C28H50O3, charge 0, SMILES CC(C)[C@H](C)[C@@H](O)[C@H](O)[C@@H](C)[C@H]1CC[C@H]2[C@@H]3CC[C@H]4C[C@@H](O)CC[C@]4(C)[C@H]3CC[C@]12C
- O2 (MNXM735438; chebi:15379), O2, charge 0, SMILES O=O
- an oxidized flavin (MNXM729100; chebi:60531), C12H8N4O2*, charge -1, SMILES [*]N1C2=CC(C)=C(C)C=C2N=C2C(=O)[N-]C(=O)N=C21
- 3-dehydro-6-deoxoteasterone (MNXM732213; chebi:20710), C28H48O3, charge 0, SMILES CC(C)[C@H](C)[C@@H](O)[C@H](O)[C@@H](C)[C@H]1CC[C@H]2[C@@H]3CC[C@H]4CC(=O)CC[C@]4(C)[C@H]3CC[C@]12C
- H2O (WATER; mnx:WATER), H2O, charge 0, SMILES [H]O[H]
EC numbers: 1.14.19.79 (3beta,22alpha-dihydroxysteroid 3-dehydrogenase)

The same reaction in each source database:
- MetaCyc RXN-775: 6-deoxoteasterone + dioxygen + a reduced [NADPH-hemoprotein reductase] => 3-dehydro-6-deoxoteasterone + 2 H2O + an oxidized [NADPH-hemoprotein reductase]
